B4GALT2 (Homo sapiens): relations recorded in HumanCyc
These relations were computed from reaction records, so a cited paper may support only one of the underlying steps.

B4GALT2 catalyses a step that follows the step catalysed by AGL [PMID 2961257, 9405390]; G6PC1 [PMID 8211187, 9405390]; G6PC2 [PMID 9405390, 14722102]; G6PC3 [PMID 9405390, 12965222]; GAA [PMID 5466143, 9405390]; GALT [PMID 9405390]; GANC [PMID 9405390]; GBA1 [PMID 9405390]; GBA2 [PMID 9405390]; GBA3 [PMID 9405390, 11389701]; GLA [PMID 9405390]; GLB1 [PMID 9405390]; GLB1L3 [PMID 9405390]; HEXA [PMID 9405390]; HEXB [PMID 9405390]; LCT [PMID 6786877, 9405390, 12594539]; MGAM [PMID 4743896, 6814909, 9405390]; NAGLU [PMID 9405390]; OGA [PMID 9405390, 11788610]; SI [PMID 807575, 9405390].
B4GALT2 catalyses a step that precedes the step catalysed by GLB1 [PMID 9405390]; GLB1L3 [PMID 9405390]; LCT [PMID 6786877, 9405390]; NME1 [PMID 9405390, 9924799]; NME2 [PMID 9405390, 9924799]; NME2P1 [PMID 9405390]; NME3 [PMID 9405390]; NME4 [PMID 9098850, 9405390]; NME5 [PMID 9405390]; NME6 [PMID 9405390]; NME7 [PMID 9405390]; RRM1 [PMID 9405390, 16376858]; RRM2 [PMID 9405390, 16376858]; RRM2B [PMID 9405390].
B4GALT2 controls consumption of N-acetyl-D-glucosamine [PMID 9405390].
B4GALT2 controls production of beta-D-Galp-(1->4)-D-GlcpNAc [PMID 9405390].